Reaction catalysed:
- CMP + ATP = CDP + ADP
- dCMP + ATP = dCDP + ADP
- UMP + ATP = UDP + ADP
Rhea reactions: CMP + ATP = CDP + ADP (RHEA:11600); UMP + ATP = UDP + ADP (RHEA:24400); dCMP + ATP = dCDP + ADP (RHEA:25094)
Cofactors recorded on its proteins: Mg(2+) (23)

Swiss-Prot proteins (25 in 17 organisms):
- Arabidopsis thaliana (Mouse-ear cress): UMK1 (Q8VY84), UMK2 (Q6NMK6), UMK3 (O04905)
- Bos taurus (Bovine): CMPK1 (Q2KIW9)
- Caenorhabditis elegans: C29F7.3 (O17622), F40F8.1 (Q20230)
- Danio rerio (Zebrafish) (Brachydanio rerio): cmpk (Q7ZWE9)
- Dictyostelium discoideum (Social amoeba): pyrK (P20425)
- Gallus gallus (Chicken): CMPK (Q5ZKE7)
- Homo sapiens (Human): CMPK2 (Q5EBM0), CMPK1 (P30085)
- Lentinula edodes (Shiitake mushroom) (Lentinus edodes): uck1 (O59845)
- Mus musculus (Mouse): Cmpk2 (Q3U5Q7), Cmpk1 (Q9DBP5)
- Oryza sativa subsp. japonica (Rice): Os06g0109600 (Q5VRN0), Os04g0105500 (Q7XMI0), URA6 (Q7XI40), Os02g0778400 (Q6K7H2)
- Prunus armeniaca (Apricot) (Armeniaca vulgaris): O24464
- Rattus norvegicus (Rat): Cmpk1 (Q4KM73)
- Saccharomyces cerevisiae (strain ATCC 204508 / S288c) (Baker's yeast): URA6 (P15700)
- Schizosaccharomyces pombe (strain 972 / ATCC 24843) (Fission yeast): SPCC1795.05c (O59771)
- Sus scrofa (Pig): CMPK1 (Q29561)
- Xenopus laevis (African clawed frog): cmpk1 (Q7ZX23)
- Xenopus tropicalis (Western clawed frog) (Silurana tropicalis): cmpk1 (Q28H12)

This is EC 2.7.4.14, UMP/CMP kinase.
Other names: CMP kinase; cytidine monophosphate kinase; cytidylate kinase; dCMP kinase; deoxycytidine kinase; deoxycytidylate kinase; UMP-CMP kinase; uridine monophosphate-cytidine monophosphate phosphotransferase
Class: Transferases (EC 2.-.-.-) > Transferring phosphorus-containing groups (EC 2.7.-.-) > Phosphotransferases with a phosphate group as acceptor (EC 2.7.4.-)
Comments:
- This eukaryotic enzyme is a bifunctional enzyme that catalyzes the phosphorylation of both CMP and UMP with similar efficiency.
- dCMP can also act as acceptor.
- Different from the monofunctional prokaryotic enzymes EC 2.7.4.25 and EC 2.7.4.22.
- Formerly EC 2.7.4.5.
